Paupar PMID:24488179
Organism: Mus musculus
Type: Gene Ontology causal activity model
Gene products: Paupar, Pax6

Activities:
1. activity of Paupar [PMID 24488179]
   is causally upstream of or within, negative effect (-) gene expression [PMID 24488179] (Mouse neuro 2A (N2A) neuroblastoma cells)
   is causally upstream of or within, positive effect (+) gene expression [PMID 24488179] (Mouse neuro 2A (N2A) neuroblastoma cells)

2. activity of Paupar [PMID 24488179]
   is causally upstream of or within neurogenesis [PMID 24488179]; neural precursor cell proliferation [PMID 24488179]

3. activity of Paupar [PMID 24488179]
   occurs in: cytoplasm [PMID 24488179]
   Mouse neuro 2A (N2A) neuroblastoma cells

4. activity of Paupar [PMID 24488179]
   is causally upstream of or within mitotic S phase [PMID 24488179]

5. activity of Pax6 [PMID 24488179]
   is causally upstream of or within gene expression [PMID 24488179]

6. protein binding, enabled by Paupar [PMID 24488179]
   input: Pax6 [PMID 24488179]

7. RNA binding, enabled by Pax6 [PMID 24488179]
   input: Paupar [PMID 24488179]

8. activity of Paupar [PMID 24488179]
   occurs in: nucleoplasm [PMID 24488179]

9. chromatin binding, enabled by Paupar [PMID 24488179]
   Mouse neuro 2A (N2A) neuroblastoma cells N2A cells. We discovered thousands of peaks across the genome, for example at the transcriptional start site (TSS) of E2f2, and at sites upstream of Sox2 and downstream of Hes1 (Fig 4B) and defined Paupar binding sites as those peaks found in comparison to both input DNA and the control oligonucleotide samples (Fig 4C) occur preferentially within the promoters and 5′ UTRs of protein-coding genes (Fig 4E) we did not find evidence for sequence complementarity between Paupar and its binding locations. However, de novo motif discovery (Supplementary Fig S5) identified a motif closely resembling a known PAX6 DNA binding motif in 9.2% of the top 500 scoring Paupar binding locations (Supplementary Fig S5C). Further analysis of Paupar CHART-Seq peaks for the presence of known vertebrate transcription factor motifs revealed enrichment of motifs for several neural transcription factors (Supplementary Table 7). Together, these results suggest that Paupar is not targeted to the genome through direct RNA-DNA interactions but that instead it interacts with PAX6 and other neural transcription factors to target specific genomic regions in a context-dependent manner

10. chromatin binding, enabled by Pax6 [PMID 24488179]